Lirafugratinib (USAN)
KEGG drug D12455

## Properties
* Formula: C28H24FN7O2
* Exact mass: 509.1976
* Mol weight: 509.53

## Efficacy
* Antineoplastic

## Targets
* FGFR2 (CD332)

## Pathways of the targets
* MAPK signaling pathway (hsa04010)

## Class
* Antineoplastic
* DG01918  Tyrosine kinase inhibitor
* DG01917  Receptor tyrosine kinase inhibitor
* DG03208  FGFR inhibitor

## Classification
* Drug groups > Antineoplastic > DG01918  Tyrosine kinase inhibitor > DG01917  Receptor tyrosine kinase inhibitor > DG03208  FGFR inhibitor > DG03245  Lirafugratinib
* Target-based classification of drugs > Protein kinases > Receptor tyrosine kinases (RTK) > FGFR family > FGFR2 (CD332)

## Comment
* Chemical structure group: DG03245

## Cross-references
* CAS: 2549174-42-5
* PubChem: 497620868
